Disease: Neurodevelopmental disorder with movement abnormalities or hypotonia
KEGG disease H02397
Category: Congenital malformation

Neurodevelopmental disorder (NED) with movement abnormalities or hypotonia is a group of syndromic neurodevelopmental disorders. Some of them have complications in addition to movement abnormalities or hypotonia. Several underlying genetic causes of these diseases have been identified.

[Genes]
* (NEDMAGA) ZSWIM6 (zinc finger SWIM-type containing 6)
* (NEDBASH) NTNG2 (netrin G2)
* (NEDIMAE) SYT1 (synaptotagmin 1)
* (NEDHAHM) VAMP2 (vesicle associated membrane protein 2)
* (NEDHRIT) RALGAPA1 (Ral GTPase activating protein catalytic subunit alpha 1)
* (NEDHFBA) PPP1R21 (protein phosphatase 1 regulatory subunit 21)
* (NEDHYBA/NEDSBA) CLCN3 (chloride voltage-gated channel 3)
* (NEDDISH) MADD (MAP kinase activating death domain)
* (NEDEMA) FRMD5 (FERM domain containing 5)
* (NEDHFS) PGM2L1 (phosphoglucomutase 2 like 1)
* (NEDHSS) EIF4A2 (eukaryotic translation initiation factor 4A2)
* (NEDSTO) TNR (tenascin R)
* (NEDNMS) NRCAM (neuronal cell adhesion molecule)
* (NEDRSO) SNAPC4 (small nuclear RNA activating complex polypeptide 4)
* (NEDMSF) PUM1 (pumilio RNA binding family member 1)
* (NEDHBA) SLC4A10 (solute carrier family 4 member 10)
* (NEDHCAS) PIGK (phosphatidylinositol glycan anchor biosynthesis class K)
* (NEDDS) SHQ1 (SHQ1, H/ACA ribonucleoprotein assembly factor)
* (NEDHYD) ADCY5 (adenylate cyclase 5)
* (NEDHELS) DEAF1 (DEAF1 transcription factor)
* (NEDPM) ACBD6 (acyl-CoA binding domain containing 6)
* (NEDPBA) PTRHD1 (peptidyl-tRNA hydrolase domain containing 1)
* (NEDTCHAL) EEF1D (eukaryotic translation elongation factor 1 delta)
* (NEDMAB) KCNN2 (potassium calcium-activated channel subfamily N member 2)
* (NEDBSPG) TBCB (tubulin folding cofactor B)
* (NEDSHS) PGBD5 (piggyBac transposable element derived 5)

[Pathways]
* IGSF CAM signaling (hsa04517)

[Networks]
* IgSF CAM signaling (nt06546)

[Parent group]
* Syndromic neurodevelopmental disorder

[Subgroups]
* NED with movement abnormalities, abnormal gait, and autistic features (NEDMAGA)
* NED with behavioral abnormalities, absent speech, and hypotonia (NEDBASH)
* NED with involuntary movement and abnormal electroencephalogram (NEDIMAE)
* NED with hypotonia and autistic features with hyperkinetic movements (NEDHAHM)
* NED with hypotonia, neonatal respiratory insufficiency, and thermodysregulation (NEDHRIT)
* NED with hypotonia, facial dysmorphism, and brain abnormalities (NEDHFBA)
* NED with hypotonia and brain abnormalities (NEDHYBA)
* NED with seizures and brain abnormalities (NEDSBA)
* NED with dysmorphic facies, impaired speech and hypotonia (NEDDISH)
* NED with eye movement abnormalities and ataxia (NEDEMA)
* NED with hypotonia, dysmorphic facies, and skin abnormalities (NEDHFS)
* NED with hypotonia, speech delay, with or without seizures (NEDHSS)
* NED with spasticity and transient opisthotonus (NEDSTO)
* NED with neuromuscular and skeletal abnormalities (NEDNMS)
* NED with motor regression, progressive spastic paraplegia, and oromotor dysfunction (NEDRSO)
* NED with motor abnormalities, seizures, and facial dysmorphism (NEDMSF)
* NED with hypotonia and characteristic brain abnormalities (NEDHBA)
* NED with hypotonia and cerebellar atrophy (NEDHCAS)
* NED with dystonia and seizures (NEDDS)
* NED with hyperkinetic movements and dyskinesia (NEDHYD)
* NED with hypotonia, impaired expressive language, and seizures (NEDHELS)
* NED with progressive movement abnormalities (NEDPM)
* NED with early-onset parkinsonism and behavioral abnormalities (NEDPBA)
* NED with thin corpus callosum, hypotonia, and absent language (NEDTCHAL)
* NED with or without variable movement or behavioral abnormalities (NEDMAB)
* NED with behavioral abnormalities and childhood-onset spastic paraplegia (NEDBSPG)
* NED with seizures, hypotonia, and variable spasticity (NEDSHS)

[Classification]
* Human diseases in ICD-11 classification > 20 Developmental anomalies > LD90  Conditions with disorders of intellectual development as a relevant clinical feature
* Pathway-based classification of diseases > Cellular processes > nt06546  IgSF CAM signaling

[Cross-references]
* ICD-11: LD90.Y
* OMIM: 617865 618718 618218 618760 618797 617268 619383 619512 619517 619005 619639 620094 620191 620455 620270 620250 620114 619833 620515 620071 620719 620746 620029 618879 619922 619651 618497 617171 620785 620747 621150 619725 621382 621482

[References]
* Palmer EE et al. A Recurrent De Novo Nonsense Variant in ZSWIM6 Results in Severe Intellectual Disability without Frontonasal or Limb Malformations. Am J Hum Genet 101:995-1005 (2017) PMID:29198722 [NEDMAGA]
* Tischfield DJ et al. Loss of the neurodevelopmental gene Zswim6 alters striatal morphology and motor regulation. Neurobiol Dis 103:174-183 (2017) doi:10.1016/j.nbd.2017.04.013
* Dias CM et al. Homozygous Missense Variants in NTNG2, Encoding a Presynaptic Netrin-G2 Adhesion Protein, Lead to a Distinct Neurodevelopmental Disorder. Am J Hum Genet 105:1048-1056 (2019) PMID:31668703 [NEDBASH]
* Baker K et al. SYT1-associated neurodevelopmental disorder: a case series. Brain 141:2576-2591 (2018) PMID:30107533 [NEDIMAE]
* Salpietro V et al. Mutations in the Neuronal Vesicular SNARE VAMP2 Affect Synaptic Membrane Fusion and Impair Human Neurodevelopment. Am J Hum Genet 104:721-730 (2019) PMID:30929742 [NEDHAHM]
* Wagner M et al. Bi-allelic Variants in RALGAPA1 Cause Profound Neurodevelopmental Disability, Muscular Hypotonia, Infantile Spasms, and Feeding Abnormalities. Am J Hum Genet 106:246-255 (2020) PMID:32004447 [NEDHRIT]
* Rehman AU et al. Biallelic loss of function variants in PPP1R21 cause a neurodevelopmental syndrome with impaired endocytic function. Hum Mutat 40:267-280 (2019) PMID:30520571 [NEDHFBA]
* Duncan AR et al. Unique variants in CLCN3, encoding an endosomal anion/proton exchanger, underlie a spectrum of neurodevelopmental disorders. Am J Hum Genet 108:1450-1465 (2021) PMID:34186028 [NEDHYBA/NEDSBA]
* Anazi S et al. Expanding the genetic heterogeneity of intellectual disability. Hum Genet 136:1419-1429 (2017) PMID:28940097 [NEDDISH]
* Lu S et al. De novo variants in FRMD5 are associated with developmental delay, intellectual disability, ataxia, and abnormalities of eye movement. Am J Hum Genet 109:1932-1943 (2022) PMID:36206744 [NEDEMA]
* Morava E et al. Impaired glucose-1,6-biphosphate production due to bi-allelic PGM2L1 mutations is associated with a neurodevelopmental disorder. Am J Hum Genet 108:1151-1160 (2021) PMID:33979636 [NEDHFS]
* Paul MS et al. Rare EIF4A2 variants are associated with a neurodevelopmental disorder characterized by intellectual disability, hypotonia, and epilepsy. Am J Hum Genet 110:120-145 (2023) PMID:36528028 [NEDHSS]
* Wagner M et al. Loss of TNR causes a nonprogressive neurodevelopmental disorder with spasticity and transient opisthotonus. Genet Med 22:1061-1068 (2020) PMID:32099069 [NEDSTO]
* Kurolap A et al. Bi-allelic variants in neuronal cell adhesion molecule cause a neurodevelopmental disorder characterized by developmental delay, hypotonia, neuropathy/spasticity. Am J Hum Genet 109:518-532 (2022) PMID:35108495 [NEDNMS]
* Frost FG et al. Bi-allelic SNAPC4 variants dysregulate global alternative splicing and lead to neuroregression and progressive spastic paraparesis. Am J Hum Genet 110:663-680 (2023) PMID:36965478 [NEDRSO]
* Gennarino VA et al. A Mild PUM1 Mutation Is Associated with Adult-Onset Ataxia, whereas Haploinsufficiency Causes Developmental Delay and Seizures. Cell 172:924-936.e11 (2018) PMID:29474920 [NEDMSF]
* Fasham J et al. SLC4A10 mutation causes a neurological disorder associated with impaired GABAergic transmission. Brain 146:4547-4561 (2023) PMID:37459438 [NEDHBA]
* Nguyen TTM et al. Bi-allelic Variants in the GPI Transamidase Subunit PIGK Cause a Neurodevelopmental Syndrome with Hypotonia, Cerebellar Atrophy, and Epilepsy. Am J Hum Genet 106:484-495 (2020) PMID:32220290 [NEDHCAS]
* Sleiman S et al. Compound heterozygous variants in SHQ1 are associated with a spectrum of neurological features, including early-onset dystonia. Hum Mol Genet 31:614-624 (2022) PMID:34542157 [NEDDS]
* Okamoto N et al. Homozygous ADCY5 mutation causes early-onset movement disorder with severe intellectual disability. Neurol Sci 42:2975-2978 (2021) PMID:33704598 [NEDHYD]
* Rajab A et al. Recessive DEAF1 mutation associates with autism, intellectual disability, basal ganglia dysfunction and epilepsy. J Med Genet 52:607-11 (2015) PMID:26048982 [NEDHELS]
* Kaiyrzhanov R et al. Bi-allelic ACBD6 variants lead to a neurodevelopmental syndrome with progressive and complex movement disorders. Brain 147:1436-1456 (2024) PMID:37951597 [NEDPM]
* Al-Kasbi G et al. Biallelic PTRHD1 Frameshift Variants Associated with Intellectual Disability, Spasticity, and Parkinsonism. Mov Disord Clin Pract 8:1253-1257 (2021) PMID:34765690 [NEDPBA]
* Reuter MS et al. Diagnostic Yield and Novel Candidate Genes by Exome Sequencing in 152 Consanguineous Families With Neurodevelopmental Disorders. JAMA Psychiatry 74:293-299 (2017) PMID:28097321 [NEDTCHAL]
* Mochel F et al. Variants in the SK2 channel gene (KCNN2) lead to dominant neurodevelopmental movement disorders. Brain 143:3564-3573 (2020) PMID:33242881 [NEDMAB]
* Bratman Morag S et al. A founder variant in TBCB is associated with global developmental delay, autism spectrum, and spastic paraparesis. Genet Med 27:101569 (2025) PMID:40856104 [NEDBSPG]
* Zapater LJ et al. A transposase-derived gene required for human brain development. Sci Adv 12:eadv7530 (2026) PMID:41533792 [NEDSHS]
